Methylmalonyl-CoA (cpd01675) in ModelSEED biochemistry

formula C25H35N7O19P3S, charge -5, mass 863.0; SMILES CC(C(=O)[O-])C(=O)SCCNC(=O)CCNC(=O)[C@H](O)C(C)(C)COP(=O)([O-])OP(=O)([O-])OC[C@H]1O[C@@H](n2cnc3c(N)ncnc32)[C@H](O)[C@@H]1OP(=O)([O-])[O-]; InChIKey MZFOKIKEPGUZEN-FBMOWMAESA-I

Synonyms: 2-Methylmalonyl-CoA; 3'-phosphonatoadenosine 5'-[3-(3-hydroxy-2,2-dimethyl-4-{[3-({2-[(2-carboxylatopropanoyl)sulfanyl]ethyl}amino)-3-oxopropyl]amino}-4-oxobutyl) diphosphate]; Methylmalonyl coenzyme A; methylmalonyl-CoA pentaanion

KEGG C02557; MetaCyc Methylmalonyl-CoA; ChEBI 59916

Formed in:
- CoA + CO2 + 10-Deoxymethynolide => Malonyl-CoA + Propionyl-CoA + Methylmalonyl-CoA (rxn04319)
- CoA + CO2 + Narbonolide => Malonyl-CoA + Propionyl-CoA + Methylmalonyl-CoA (rxn04320)
- ATP + Propionyl-CoA + H2CO3 <=> ADP + Phosphate + H+ + Methylmalonyl-CoA (rxn51768)
- Propionyl-CoA + N(6)-carboxybiotinyl-L-lysyl-[protein] <=> Methylmalonyl-CoA + N(6)-biotinyl-L-lysyl-[protein] (rxn56124)
Consumed in:
- Propionyl-CoA + 6 Methylmalonyl-CoA <=> 7 CoA + 6 CO2 + 6-Deoxyerythronolide B (rxn00667, EC 2.3.1.94)
- H+ + Methylmalonyl-CoA => CO2 + Propionyl-CoA (rxn03674, EC 4.1.1.9)
- 2 Malonyl-CoA + Propionyl-CoA + 5 Methylmalonyl-CoA <=> 8 CoA + 7 CO2 + Tylactone (rxn04309)
- Acetyl-CoA + 6 Methylmalonyl-CoA <=> 7 CoA + 6 CO2 + 8,8a-Deoxyoleandolide (rxn04314)
- 7 Malonyl-CoA + 2-Methylbutyryl-CoA + 5 Methylmalonyl-CoA <=> 13 CoA + 12 CO2 + 6,8a-Seco-6,8a-deoxy-5-oxoavermectin ''2a'' aglycone (rxn04341)
- 7 Malonyl-CoA + 2-Methylbutyryl-CoA + 5 Methylmalonyl-CoA <=> 13 CoA + 12 CO2 + 6,8a-Seco-6,8a-deoxy-5-oxoavermectin ''1a'' aglycone (rxn04342)
- 7 Malonyl-CoA + Isobutyryl-CoA + 5 Methylmalonyl-CoA <=> 13 CoA + 12 CO2 + 6,8a-Seco-6,8a-deoxy-5-oxoavermectin ''2b'' aglycone (rxn04343)
- 7 Malonyl-CoA + Isobutyryl-CoA + 5 Methylmalonyl-CoA <=> 13 CoA + 12 CO2 + 6,8a-Seco-6,8a-deoxy-5-oxoavermectin ''1b'' aglycone (rxn04344)
- NADPH [inside] + Methylmalonyl-CoA [inside] + Acyl-CoA [outside] <=> NADP [outside] + CoA [outside] + CO2 [inside] + Multi-methyl-branched acyl-CoA [outside] (rxn06877, EC 2.3.1.111)
- 6 NADPH + 12 H+ + Propionyl-CoA + 6 Methylmalonyl-CoA => H2O + 6 NADP + 7 CoA + 6 CO2 + 6-Deoxyerythronolide B (rxn14196, EC 2.3.1.94)
- NADPH + 4 H+ + Methylmalonyl-CoA + Acyl-CoA <=> H2O + NADP + CoA + CO2 + Multi-methyl-branched acyl-CoA (rxn15528, EC 2.3.1.111)
- 7 NADPH + 15 H+ + 2 Malonyl-CoA + 5 Methylmalonyl-CoA + Ethylmalonyl-CoA => 3 H2O + 7 NADP + 8 CoA + 8 CO2 + Tylactone (rxn15614)
- 5 NADPH + 11 H+ + Malonyl-CoA + 5 Methylmalonyl-CoA => 2 H2O + 5 NADP + 6 CoA + 6 CO2 + 10-Deoxymethynolide (rxn15618)
- 5 NADPH + 12 H+ + Malonyl-CoA + 6 Methylmalonyl-CoA => 2 H2O + 5 NADP + 7 CoA + 7 CO2 + Narbonolide (rxn15620)
- 9 NADPH + 21 H+ + 7 Malonyl-CoA + 2-Methylbutyryl-CoA + 5 Methylmalonyl-CoA => 5 H2O + 9 NADP + 13 CoA + 12 CO2 + 6,8a-Seco-6,8a-deoxy-5-oxoavermectin ''2a'' aglycone (rxn15622)
- 9 NADPH + 21 H+ + 7 Malonyl-CoA + 2-Methylbutyryl-CoA + 5 Methylmalonyl-CoA => 6 H2O + 9 NADP + 13 CoA + 12 CO2 + 6,8a-Seco-6,8a-deoxy-5-oxoavermectin ''1a'' aglycone (rxn15624)
- 9 NADPH + 21 H+ + 7 Malonyl-CoA + Isobutyryl-CoA + 5 Methylmalonyl-CoA => 5 H2O + 9 NADP + 13 CoA + 12 CO2 + 6,8a-Seco-6,8a-deoxy-5-oxoavermectin ''2b'' aglycone (rxn15626)
- 9 NADPH + 21 H+ + 7 Malonyl-CoA + Isobutyryl-CoA + 5 Methylmalonyl-CoA => 6 H2O + 9 NADP + 13 CoA + 12 CO2 + 6,8a-Seco-6,8a-deoxy-5-oxoavermectin ''1b'' aglycone (rxn15628)
- 2 NADPH + 3 H+ + Methylmalonyl-CoA + Acyl-CoA <=> H2O + 2 NADP + CoA + CO2 + Multi-methyl-branched acyl-CoA (rxn39490)
- 6 NADPH + 13 H+ + Malonyl-CoA + 6 Methylmalonyl-CoA => H2O + 6 NADP + 7 CoA + 7 CO2 + 8,8a-Deoxyoleandolide (rxn39723)
- 2 H+ + Malonyl-CoA + Palmitoyl-CoA + Methylmalonyl-CoA => 3 CoA + 2 CO2 + 4-hydroxy-5-methyl-6-pentadecylpyran-2-one (rxn51892)
- 2 H+ + Malonyl-CoA + strcoa + Methylmalonyl-CoA => 3 CoA + 2 CO2 + 4-hydroxy-5-methyl-6-heptadecylpyran-2-one (rxn51893)
- 7 NADPH + 15 H+ + 3 Malonyl-CoA + 3 Methylmalonyl-CoA + 3-amino-5-hydroxybenzoyl-[polyketide synthase] + a (2R)-2-methoxymalonyl-[acp] <=> 4 H2O + 7 NADP + 6 CoA + 7 CO2 + ACP + octaketide-[ansamitomycin PKS] (rxn57365)